Participants:
- 3-oxononanoyl-[ACP]: GENERIC:9944; reactive part O-(S-3-oxononanoylpantetheine-4'-phosphoryl)-L-serine residue (CHEBI:78826)
- NADPH [NADPH(4−)]: CHEBI:57783; formula C21H26N7O17P3, charge -4; SMILES NC(=O)C1=CN([C@@H]2O[C@H](COP(=O)([O-])OP(=O)([O-])OC[C@H]3O[C@@H](n4cnc5c(N)ncnc54)[C@H](OP(=O)([O-])[O-])[C@@H]3O)[C@@H](O)[C@H]2O)C=CC1
- H(+) [hydron]: CHEBI:15378; formula H, charge 1; SMILES [H+]
- (3R)-hydroxynonanoyl-[ACP]: GENERIC:14093; reactive part O-(S-3R-hydroxynonanoylpantetheine-4'-phosphoryl)-L-serine residue (CHEBI:78988)
- NADP(+) [NADP(3−)]: CHEBI:58349; formula C21H25N7O17P3, charge -3; SMILES NC(=O)c1ccc[n+]([C@@H]2O[C@H](COP(=O)([O-])OP(=O)([O-])OC[C@H]3O[C@@H](n4cnc5c(N)ncnc54)[C@H](OP(=O)([O-])[O-])[C@@H]3O)[C@@H](O)[C@H]2O)c1
Reaction SMILES (left to right): *N[C@@H](COP(=O)([O-])OCC(C)(C)[C@@H](O)C(=O)NCCC(=O)NCCSC(=O)CC(=O)CCCCCC)C(*)=O.NC(=O)C1=CN([C@@H]2O[C@H](COP(=O)([O-])OP(=O)([O-])OC[C@H]3O[C@@H](N4C=NC5=C4N=CN=C5N)[C@H](OP(=O)([O-])[O-])[C@@H]3O)[C@@H](O)[C@H]2O)C=CC1.[H+]>>*N[C@@H](COP(=O)([O-])OCC(C)(C)[C@@H](O)C(=O)NCCC(=O)NCCSC(=O)C[C@H](O)CCCCCC)C(*)=O.NC(=O)C1=CC=C[N+]([C@@H]2O[C@H](COP(=O)([O-])OP(=O)([O-])OC[C@H]3O[C@@H](N4C=NC5=C4N=CN=C5N)[C@H](OP(=O)([O-])[O-])[C@@H]3O)[C@@H](O)[C@H]2O)=C1
Status: approved, chemically balanced.

Enzymes curated in Swiss-Prot (1 proteins, 1 organisms):
- Escherichia coli (strain K12): fabG, 3-oxoacyl-[acyl-carrier-protein] reductase FabG (P0AEK2; physiological direction left-to-right; experimental; PMID:10629181)

Literature: PMID:30327559, PMID:10629181, PMID:13715907, PMID:26571352

These participants make up RHEA:55108: 3-oxononanoyl-[ACP] + NADPH + H(+) = (3R)-hydroxynonanoyl-[ACP] + NADP(+)
